A KEGG ortholog group

Pathways
* Endocytosis (map04144)
* Longevity regulating pathway - worm (map04212)

Functional classification
* KEGG Orthology (KO) > Brite Hierarchies > Protein families: genetic information processing > Membrane trafficking
* Membrane trafficking > Protein recycling > Others > WASH complex

The ortholog described above: WASH complex subunit 3
KEGG ortholog K18463
Symbol: WASHC3, CCDC53

Genes in model organisms
* Homo sapiens (human): WASHC3
* Mus musculus (house mouse): Washc3
* Drosophila melanogaster (fruit fly): CCDC53
* Caenorhabditis elegans (nematode): ddl-1
* Rattus norvegicus (rat): Washc3
* Danio rerio (zebrafish): washc3
* Oryza sativa japonica (Japanese rice): 4335425

References
* Derivery E et al. The Arp2/3 activator WASH controls the fission of endosomes through a large multiprotein complex. Dev Cell 17:712-23 (2009) doi:10.1016/j.devcel.2009.09.010
